Relations of Homo sapiens MCF2L2 in Comparative Toxicogenomics Database, through Pathway Commons
This database curates links between chemicals and genes. Its gene-to-gene pairs are inferred by rule, often only because both genes are linked to the same chemical, so the cited papers may not show a direct effect.

MCF2L2 has its expression controlled by ESR2 [PMID 20404318].
MCF2L2 is affected by (+)-catechin [PMID 24763279]; 17beta-estradiol [PMID 20404318]; 4,4'-sulfonyldiphenol [PMID 31601247]; Aflatoxin B2 alpha [PMID 30157460]; N(alpha)-methyl-L-tryptophan [PMID 31054353]; S-(1,2-dichlorovinyl)-L-cysteine [PMID 35811015]; aflatoxin B1 [PMID 30157460]; benzo[a]pyrene [PMID 27901495, 30157460]; doxorubicin [PMID 29803840]; fulvestrant [PMID 31601247]; lipopolysaccharide [PMID 35811015]; methotrexate [PMID 24449571]; nickel sulfate [PMID 22714537]; paracetamol [PMID 22230336]; perfluorohexanesulfonic acid [PMID 25812627]; perfluorooctane-1-sulfonic acid [PMID 25812627]; sunitinib [PMID 31533062]; valproic acid [PMID 29154799].